Pathway: biotin biosynthesis
Organism: Corynebacterium diphtheriae (strain ATCC 700971 / NCTC 13129 / Biotype gravis)

Class: Cofactor biosynthesis

Sub-pathway: biotin from 7,8-diaminononanoate
Step 1 of 2: ATP-dependent dethiobiotin synthetase BioD, gene bioD (DIP1192), UniProt Q6NHE6, EC 6.3.3.3
  (7R,8S)-7,8-diammoniononanoate + CO2 + ATP = (4R,5S)-dethiobiotin + ADP + phosphate + 3 H(+) [RHEA:15805]
  Cofactors: Mg(2+)
  Location: Cytoplasm
  Function: Catalyzes a mechanistically unusual reaction, the ATP-dependent insertion of CO2 between the N7 and N8 nitrogen atoms of 7,8-diaminopelargonic acid (DAPA, also called 7,8-diammoniononanoate) to form a ureido ring.
  Evidence for the pathway: by sequence model
Step 2 of 2: Biotin synthase 1, gene bioB1 (DIP0105), UniProt Q6NKC7, EC 2.8.1.6
  (4R,5S)-dethiobiotin + (sulfur carrier)-SH + 2 reduced [2Fe-2S]-[ferredoxin] + 2 S-adenosyl-L-methionine = (sulfur carrier)-H + biotin + 2 5'-deoxyadenosine + 2 L-methionine + 2 oxidized [2Fe-2S]-[ferredoxin] [RHEA:22060]
  Cofactors: [4Fe-4S] cluster, [2Fe-2S] cluster
  Function: Catalyzes the conversion of dethiobiotin (DTB) to biotin by the insertion of a sulfur atom into dethiobiotin via a radical-based mechanism.
  Evidence for the pathway: by sequence model
Step 2 of 2: Biotin synthase 2, gene bioB2 (DIP1124), UniProt Q6NHL3, EC 2.8.1.6
  (4R,5S)-dethiobiotin + (sulfur carrier)-SH + 2 reduced [2Fe-2S]-[ferredoxin] + 2 S-adenosyl-L-methionine = (sulfur carrier)-H + biotin + 2 5'-deoxyadenosine + 2 L-methionine + 2 oxidized [2Fe-2S]-[ferredoxin] [RHEA:22060]
  Cofactors: [4Fe-4S] cluster, [2Fe-2S] cluster
  Evidence for the pathway: by sequence model
